D-glucarate degradation in Ectopseudomonas mendocina (strain ymp) (Pseudomonas mendocina)

Class: Carbohydrate acid metabolism

Sub-pathway: 2,5-dioxopentanoate from D-glucarate
Step 2 of 2: Probable 5-dehydro-4-deoxyglucarate dehydratase, gene Pmen_1215, UniProt A4XRL4, EC 4.2.1.41
  5-dehydro-4-deoxy-D-glucarate + H(+) = 2,5-dioxopentanoate + CO2 + H2O [RHEA:24608]
  Evidence for the pathway: by sequence model
